Caption: Summary diagram. Illustration of the PL→avBST pathway and its assembly of a passive coping response set. Axonal projections emanating from rostral PL contact distinct yet intermingled cell populations within avBST that, in turn, issue divergent GABAergic projections to either PVH or ventrolateral PAG. Photoinhibition and excitation of the PL→avBST pathway bidirectionally modulated passive coping behavior via a downstream avBST→vlPAG pathway, whereas photoinhibition augmented HPA output—an effect mediated by a previously described avBST→PVH pathway (). cc, corpus callosum; glu, glutamate; ot, optic tract; pit., pituitary gland.
Paper: Prefrontal–Bed Nucleus Circuit Modulation of a Passive Coping Response Set. Shane B. Johnson, et al. J Neurosci. 2019 Feb 20;39(8):1405-1419. PMC6381256, F10
Pathway figure: Summary diagram
